Hydroxyurea (cpd04338) in ModelSEED biochemistry

formula CH4N2O2, charge 0, mass 76.0; SMILES NC(=O)NO; InChIKey VSNHCAURESNICA-UHFFFAOYSA-N

Synonyms: Hydroxycarbamid; Hydroxycarbamide; Hydroxyharnstoff; N-HYDROXYUREA; N-carbamoylhydroxylamine; N-hydroxyurea; carbamide oxide; carbamohydroxamic acid

KEGG C07044; MetaCyc HYDROXY-UREA; ChEBI 44423

Formed in:
- H2O + N-(omega)-Hydroxyarginine => Ornithine + Hydroxyurea (rxn40260, EC 3.5.3.25)
- H2O + L-hydroxyarginine => Ornithine + Hydroxyurea (rxn46320, EC 3.5.3.25)
Consumed in:
- O-Acetyl-L-serine + Hydroxyurea <=> Acetate + H+ + O-Ureido-L-serine (rxn40255, EC 2.6.99.3)